# EC 5-21
Type: peptide

Targets:
SST2 receptor [SSTR2] (agonist, full agonist; pKi 10.6; human; PMID 7988476)
SST2 receptor [Sstr2] (agonist, full agonist; pIC50 8.3; mouse; PMID 8100350)